Possible Homo sapiens genes, matched automatically to the figure's text: TIMP1, PLAT, CD44, NRCAM, PTEN, TRIO, CRK, NCAM2, CTNNB1, FYN, PAK2, PAK1, FER, MCAM, GFAP, JAM2

Caption: Cell adhesion. Focal adhesions are complexes through which signals are transmitted to extracellular matrix (ECM) and interacting cells. Connection between focal adhesions and ECM is realized through subcellular structures, including integrins that bind to extracellular proteins. The intracellular domain of integrin binds to the cytoskeleton via adapter proteins. Other intracellular proteins associate with this complex. Adherens junctions are subapical structures that function as mediators of cell–cell adhesion. They have a crucial role as sensors of extracellular stimuli. Cadherins are principally responsible for cell–cell adhesion. The extracellular domain of cadherin forms complexes with the extracellular domains of cadherin on neighboring cells. The cytoplasmic domain of cadherin associates with catenins, which provide anchorage to the actin cytoskeleton. Tight junctions are areas of two cells forming an impermeable barrier. They are composed of sealing strands, each of which is formed from a row of transmembrane proteins embedded in both plasma membranes, with extracellular domains joining one another directly. Although different proteins are present, the major are claudins and occludins. These associate with different membrane proteins that anchor the strands to the actin cytoskeleton. Gap junctions are transmembrane channels that connect the cytoplasm of two cells, allowing various molecules to directly pass. Each single channel comprises two hemichannels composed by connexin proteins. The cytoplasmic domain of connexins binds to ZO-1, allowing the association between the gap and tight junctions. Desmosomes are structures specialized for cell-to-cell adhesion, arranged on the sides of plasma membrane and linking surface proteins to intracellular keratin filaments. The inner dense plaque proteins are attached to intermediate filaments. Pathway objects and links are described separately in .
Paper: Transcriptional landscapes at the intersection of neuronal apoptosis and substance P-induced survival: exploring pathways and drug targets. S Paparone, et al. Cell Death Discov. 2016;2:16050. PMC4979452, F7
Pathway figure: Cell adhesion
